Relations of Homo sapiens GATD3 in Comparative Toxicogenomics Database, through Pathway Commons

GATD3 is affected by 3,3',4,4',5-pentachlorobiphenyl [PMID 19692669]; Resveratrol [PMID 23557933]; Vitamin E [PMID 19244175]; acetylsalicylic acid [PMID 11906190]; acrolein [PMID 32699268]; acrylamide [PMID 32763439]; aflatoxin B1 [PMID 30157460]; alpha-pinene [PMID 32699268]; aminoglutethimide [PMID 26102013]; atrazine [PMID 22378314]; benzo[a]pyrene [PMID 27901495]; cadmium atom [PMID 35301059]; capecitabine [PMID 36183961]; celastrol [PMID 17010675]; cobalt dichloride [PMID 19376846]; copper(II) sulfate [PMID 19549813]; cyclosporin A [PMID 20106945, 25562108]; doxorubicin [PMID 29803840]; gedunin [PMID 17010675]; hydralazine [PMID 17183730]; isotretinoin [PMID 20436886]; methyl methanesulfonate [PMID 23649840]; methylmercury chloride [PMID 28001369]; ozone [PMID 32699268]; paracetamol [PMID 29067470].
GATD3 is affected by perfluorooctanoic acid [PMID 26879310]; sulindac [PMID 11906190]; sunitinib [PMID 31533062]; tert-butyl hydroperoxide [PMID 15336504]; tunicamycin [PMID 22378314]; urethane [PMID 28818685]; valproic acid [PMID 17183730]; volatile organic compound [PMID 32699268].